Fetal cerebral circulation as target of maternal alcohol consumption
Fetal cerebral circulation as target of maternal alcohol consumption. Anna N. Bukiya, et al. Alcohol Clin Exp Res. 2018 Jun;42(6):1006-1018. PMC5984173, F3

Diagram summarizes the effects of PAE on microvessel morphology and function. Microvessel dilation, constriction, and degeneration have all been reported as the consequences of PAE. PAE exposure upregulates receptor for vascular endothelial growth factor 1 (VEGF1), yet downregulates receptor for VEGF2. In addition, upregulation of endothelial autophagy following PAE has been reported. The increase in autophagy vacuole number following alcohol exposure is triggered by acetaldehyde (MeCHO) and is accompanied by a down-regulation of mammalian target of rapamycin (mTOR) pathway.
